L-lysine biosynthesis via DAP pathway in Ehrlichia chaffeensis (strain ATCC CRL-10679 / Arkansas)

Class: Amino-acid biosynthesis

Sub-pathway: (S)-tetrahydrodipicolinate from L-aspartate
Step 3 of 4: 4-hydroxy-tetrahydrodipicolinate synthase, gene dapA (ECH_0828), UniProt Q2GG09, EC 4.3.3.7
  L-aspartate 4-semialdehyde + pyruvate = (2S,4S)-4-hydroxy-2,3,4,5-tetrahydrodipicolinate + H2O + H(+) [RHEA:34171]
  Location: Cytoplasm
  Evidence for the pathway: by sequence model
Step 4 of 4: 4-hydroxy-tetrahydrodipicolinate reductase, gene dapB (ECH_0443), UniProt Q2GH22, EC 1.17.1.8
  (S)-2,3,4,5-tetrahydrodipicolinate + NAD(+) + H2O = (2S,4S)-4-hydroxy-2,3,4,5-tetrahydrodipicolinate + NADH + H(+) [RHEA:35323]
  (S)-2,3,4,5-tetrahydrodipicolinate + NADP(+) + H2O = (2S,4S)-4-hydroxy-2,3,4,5-tetrahydrodipicolinate + NADPH + H(+) [RHEA:35331]
  Location: Cytoplasm
  Function: Catalyzes the conversion of 4-hydroxy-tetrahydrodipicolinate (HTPA) to tetrahydrodipicolinate.
  Evidence for the pathway: by sequence model

Sub-pathway: LL-2,6-diaminopimelate from (S)-tetrahydrodipicolinate (succinylase route)
Step 3 of 3: Succinyl-diaminopimelate desuccinylase, gene dapE (ECH_0144), UniProt Q2GHW1, EC 3.5.1.18
  N-succinyl-(2S,6S)-2,6-diaminopimelate + H2O = (2S,6S)-2,6-diaminopimelate + succinate [RHEA:22608]
  Cofactors: Zn(2+), Co(2+)
  Evidence for the pathway: by sequence model
